ADP-L-glycero-beta-D-manno-heptose biosynthesis in Salmonella arizonae (strain ATCC BAA-731 / CDC346-86 / RSK2980)

Class: Nucleotide-sugar biosynthesis

Sub-pathway: ADP-L-glycero-beta-D-manno-heptose from D-glycero-beta-D-manno-heptose 7-phosphate
Step 1 of 4: Bifunctional protein HldE, gene hldE (SARI_04429), UniProt A9MPW3, EC 2.7.1.167, 2.7.7.70
  D-glycero-beta-D-manno-heptose 7-phosphate + ATP = D-glycero-beta-D-manno-heptose 1,7-bisphosphate + ADP + H(+) [RHEA:27473]
  D-glycero-beta-D-manno-heptose 1-phosphate + ATP + H(+) = ADP-D-glycero-beta-D-manno-heptose + diphosphate [RHEA:27465]
  Evidence for the pathway: by sequence model
Step 3 of 4: Bifunctional protein HldE, gene hldE (SARI_04429), UniProt A9MPW3, EC 2.7.1.167, 2.7.7.70
  D-glycero-beta-D-manno-heptose 7-phosphate + ATP = D-glycero-beta-D-manno-heptose 1,7-bisphosphate + ADP + H(+) [RHEA:27473]
  D-glycero-beta-D-manno-heptose 1-phosphate + ATP + H(+) = ADP-D-glycero-beta-D-manno-heptose + diphosphate [RHEA:27465]
  Evidence for the pathway: by sequence model
Step 4 of 4: ADP-L-glycero-D-manno-heptose-6-epimerase, gene hldD (SARI_03931), UniProt A9MKQ6, EC 5.1.3.20
  ADP-D-glycero-beta-D-manno-heptose = ADP-L-glycero-beta-D-manno-heptose [RHEA:17577]
  Cofactors: NADP(+)
  Function: Catalyzes the interconversion between ADP-D-glycero-beta-D-manno-heptose and ADP-L-glycero-beta-D-manno-heptose via an epimerization at carbon 6 of the heptose.
  Evidence for the pathway: by sequence model
